Col5a2 (MGI:MGI:88458)
Organism: Mus musculus
Type: Gene Ontology causal activity model

Annotated activities:
- Col5a2 has SMAD binding; input Smad3 [PMID 14559231]
- Col5a2 has SMAD binding; input Smad4 [PMID 14559231]
- Col5a2 has SMAD binding; input Smad7 [PMID 14559231]
- Col5a2 acts causally upstream of or within cellular response to amino acid stimulus (occurs in liver) [PMID 20548288]
- Col5a2 acts causally upstream of or within skeletal system development (results in development of vertebral column) [PMID 7704020]
Other statements:
- Col5a2 (part of collagen trimer) [PMID 7704020]